ZNF410 (zinc finger protein 410)
Signalling relations curated in SPIKE. Organism: Homo sapiens.

Interacts with: POLR2M (IP) [PMID 16169070]; GCOM1 (Y2H) [PMID 16169070]